Relations of Homo sapiens HS3ST1 in Comparative Toxicogenomics Database, through Pathway Commons
Gene-to-gene relations here were derived automatically, often by joining two papers through a shared chemical. They need not mean that one gene acts on the other.

HS3ST1 has its expression controlled by NOG [PMID 27188386]; TGFB1 [PMID 30165855].
HS3ST1 is affected by 17beta-estradiol [PMID 30165855]; 17beta-hydroxy-5alpha-androstan-3-one [PMID 29581250]; 3'-amino-3'-deoxy-N(6),N(6)-dimethyladenosine [PMID 15585670]; 8-Br-cAMP [PMID 22079614]; CGP 52608 [PMID 28238834]; N(alpha)-methyl-L-tryptophan [PMID 31054353]; Resveratrol [PMID 23557933]; S-(1,2-dichlorovinyl)-L-cysteine [PMID 35811015]; aflatoxin B1 [PMID 27153756, 30157460]; all-trans-retinoic acid [PMID 21934132, 23830798]; arsenite(3-) [PMID 23974009]; benzo[a]pyrene [PMID 20064835, 21569818, 27901495]; bis(2-ethylhexyl) phthalate [PMID 31163220]; bisphenol A [PMID 31601247]; carbamazepine [PMID 25979313]; crocidolite asbestos [PMID 25351596]; cytarabine [PMID 21198554]; dioxygen [PMID 26516004]; dorsomorphin [PMID 27188386]; formaldehyde [PMID 20655997]; fulvestrant [PMID 31601247]; iron molecular entity [PMID 28483490]; lipopolysaccharide [PMID 35811015]; mercury dibromide [PMID 26272509, 27188386]; nickel atom [PMID 25583101].
HS3ST1 is affected by paracetamol [PMID 26690555]; phenylmercury acetate [PMID 26272509, 27188386]; rotenone [PMID 29955902]; silicon dioxide [PMID 25351596, 25895662]; sodium arsenite [PMID 28589171, 28595984, 34032870]; sodium dichromate [PMID 17685462]; trichostatin A [PMID 15901671, 24935251]; valproic acid [PMID 15901671, 23179753, 23665938, 24383497, 24935251, 26272509 and 2 more]; vanadyl sulfate [PMID 16330358]; vorinostat [PMID 27188386]; zoledronic acid [PMID 24714768].
HS3ST1 is in a complex with RORA.